MNXR158131: Formation of Heptadecanoyl Thanolamide (C17:0)

Reaction: Phosphatidic acid (homo sapiens) + Margaroyl-EA = LysoPE(0:0/15:0) + H2O
Not balanced or not checked.
Compounds:
- Phosphatidic acid (homo sapiens) (MNXM1107824; biggM:pa_hs), C5H5O8P*2, charge -2, SMILES [*]C(=O)OCC(COP(=O)([O-])[O-])OC([*])=O
- Margaroyl-EA (MNXM61170; chebi:165587), C19H39NO2, charge 0, SMILES CCCCCCCCCCCCCCCCC(=O)NCCO
- LysoPE(0:0/15:0) (MNXM60776; chebi:168421), C20H42NO7P, charge 0, SMILES CCCCCCCCCCCCCCC(=O)O[C@H](CO)COP(=O)(O)OCCN
- H2O (WATER; mnx:WATER), H2O, charge 0, SMILES [H]O[H]

The same reaction in each source database:
- BiGG HEPDECETH (Formation of Heptadecanoyl Thanolamide (C17:0)): Phosphatidic acid (homo sapiens) + Heptadecanoyl Thanolamide (C17:0) = H2O H2O + 1-Pentadecanoylglycerophosphoethanolamine (C15:0 Pe)
